Caption: A model of amylose/amylopectin biosynthesis pathway. The model is summarized based on the previous knowledge and our GWAS analysis. In leaves, sucrose is produced from the Calvin cycle by carbon fixation with the activity of mitochondrial NAD‐dependent malic enzyme (ME encoded by GRMZM2G085747), phosphoribulokinase (PRK encoded by GRMZM2G026024 and GRMZM2G143804) and other enzymes. Then, sucrose is transported through phloem to the storage organ of endosperm by sucrose transporter (SUT6 encoded by GRMZM2G106741), where it is imported into the cytosolic compartment of each cell. In the cytosol, the sucrose synthase (SUS) or invertase (INV encoded by GRMZM2G089836) cleaves sucrose into fructose and UDP‐glucose. After glucose 6‐phosphate is transported into amyloplasts, phosphoglucomutase (PGM encoded by GRMZM2G173674) catalyses glucose 6‐phosphate into glucose 1‐phosphate that is activated into ADP‐glucose as the substrate for starch synthesis. The content of ADP‐glucose is also negatively regulated by Nudix hydrolases (NUDT encoded by GRMZM5G809417 and GRMZM2G069008) that break down ADP‐glucose linked to starch biosynthesis. Granule‐bound starch synthase (GBSS encoded by GRMZM2G024993) cooperates with other enzymes to catalyse and elongate sugar chains. All enzymes encoded by candidate genes found from GWAS are highlighted in red colour.
Paper: The genetic architecture of amylose biosynthesis in maize kernel. Changsheng Li, et al. Plant Biotechnol J. 2018 Feb;16(2):688-695. PMC5787843, F6
Pathway figure: A model of amylose/amylopectin biosynthesis pathway
